Schematic representation of the regulation of transcription of hepcidin by the iron pathway (above) and inflammatory (LPS/IL-6 pathway) (below)
The IL-6- and lipopolysaccharide-induced transcription of hepcidin in HFE-, transferrin receptor 2-, and β2-microglobulin-deficient hepatocytes. Pauline Lee, et al. Proc Natl Acad Sci U S A. 2004 Jun 22;101(25):9263-9265. PMC438964, Fig. 3

Schematic representation of the regulation of transcription of hepcidin by the iron pathway (above) and inflammatory (LPS/IL-6 pathway) (below). The iron pathway requires Hfe, hemojuvelin, and probably tfr-2 outside of the hepatocytes. These components are not required for the inflammatory pathway. Although IL-6 is an effective mediator of the response to LPS, some other mediators formed in response to LPS may also stimulate the transcription of hepcidin, although the evidence for this is unclear.

Candidate Homo sapiens genes, from OCR of the figure and alias matching: IRF6, HFE, IL6, TFR2
